Pathway figure: Protease Inhibitor-Dependent Inhibition of Light-Induced Stomatal Opening
Paper: Protease Inhibitor-Dependent Inhibition of Light-Induced Stomatal Opening. Tenghua Wang, et al. Front Plant Sci. 2021;12:735328. PMC8462734, F6
Possible Homo sapiens genes, matched automatically to the figure's text: PPA1, NPY4R, NPY4R2, SERPINA1, EXOSC1, H3P6, POLE4, POLD4, H3P5

Caption: Proposed model of the inhibitory effects of PI1, PI2, and PI3 on the signaling pathway of BL-dependent stomatal opening. The pathway starts from phototropin, followed by BLUS1, BHP, PP1, a key enzyme PM H+-ATPase and K+in-channel. PI1, PI2, and PI3 inhibited BL-induced phosphorylation of PM H+-ATPase. Arrows indicate positive regulation. Blunt arrows indicate repression.
